Possible Homo sapiens genes, matched automatically to the figure's text: MYD88, TRAF6, TLR4, NQO1, IL6, ARG1, NLRP3, IL18, TAB1, GPR161, AHR, MYC, BCL2, CD80, CD86, IL2, MT-CO2

Caption: Molecular mechanisms of inflammatory modulation by plant-derived extracellular vesicles. PDEVs contain bioactive substances like miRNAs, polyphenols, and antioxidants. They help reduce inflammation through four major pathways: Lowering the activity of NF-κB, MAPK, NLRP3, and PI3K/Akt pathways; boosting the Nrf2/HO-1 antioxidant system; changing immune cells (such as turning M1 cells into M2 cells); and regulating gene activity through epigenetics or miRNAs
Paper: Plant-derived extracellular vesicles as tools and targets for inflammatory diseases. Fengyu Tan, et al. J Nanobiotechnology. 2026;24(NA). PMC13126889, F3
Pathway figure: Molecular mechanisms of inflammatory modulation by plant-derived extracellular vesicles
